Organism: Francisella tularensis subsp. holarctica (strain LVS)

Sub-pathway: protoheme from protoporphyrin-IX
Step 1 of 1: Ferrochelatase, gene hemH (FTL_0821), UniProt Q2A406, EC 4.98.1.1
  heme b + 2 H(+) = protoporphyrin IX + Fe(2+) [RHEA:22584]
  Location: Cytoplasm
  Evidence for the pathway: by sequence model

Pathway: protoheme biosynthesis (porphyrin-containing compound metabolism) in Francisella tularensis subsp. holarctica (strain LVS).
